Putative sodium-coupled neutral amino acid transporter 11 (gene SLC38A11, UniProt Q08AI6, HMDBP09072, locus 2q24.3)

Organism: Homo sapiens
Location: Membrane; Multi-pass membrane protein (Potential)
General function: Amino acid transport and metabolism
Specific function: Putative sodium-dependent amino acid/proton antiporter
Domains: Aa_trans (PF01490)

Associated metabolites:
Sodium

References:
PMID 14702039, PMID 15815621, PMID 15489334